# Platensimycin
KEGG compound C20132
Also called: (-)-Platensimycin

## Properties
- Formula: C24H27NO7
- Exact mass: 441.1788
- Mol weight: 441.47

## Cross-references
- CAS: 835876-32-9
- PubChem: 135626592
- KNApSAcK: C00048823
- PDB-CCD: PMN[PDBj]
